hypothetical protein (PA5397)

Organism: Pseudomonas aeruginosa PAO1
Location: Cytoplasmic
General function: glycine betaine catabolic process, choline catabolic process

Gene Ontology
Process: glycine betaine catabolic process; choline catabolic process